Transcription factor: FUBP3 (far upstream element binding protein 3)
Species: Homo sapiens
Database: OmniPath curated transcription factor targets

Targets, with the resources that list them (1):
- FGF9 (fibroblast growth factor 9): TRRUST; PMID 21252297
